ronnel
Homo sapiens, Comparative Toxicogenomics Database, MeSH C091929

Interactions in context:
- ronnel inhibits the reaction [Metribolone results in increased activity of AR protein] (PMID 18324785)
